Organism: Streptococcus pneumoniae (strain Taiwan19F-14)

Sub-pathway: carbamoyl phosphate from L-arginine
Step 1 of 2: Arginine deiminase, gene arcA (SPT_2160), UniProt C1CU66, EC 3.5.3.6
  L-arginine + H2O = L-citrulline + NH4(+) [RHEA:19597]
  Location: Cytoplasm
  Evidence for the pathway: by sequence model
Step 2 of 2: Ornithine carbamoyltransferase, gene arcB (SPT_2161), UniProt C1CU67, EC 2.1.3.3
  carbamoyl phosphate + L-ornithine = L-citrulline + phosphate + H(+) [RHEA:19513]
  Location: Cytoplasm
  Evidence for the pathway: by sequence model

Pathway: L-arginine degradation via ADI pathway (amino-acid degradation) in Streptococcus pneumoniae (strain Taiwan19F-14).
